Enzyme: L-cysteate sulfo-lyase
EC 4.4.1.25
Class: Lyases > Carbon-sulfur lyases > Carbon-sulfur lyases (only sub-subclass identified to date)
Systematic name: L-cysteate hydrogensulfite-lyase (deaminating; pyruvate-forming)
Also called: L-cysteate sulfo-lyase (deaminating); CuyA; L-cysteate bisulfite-lyase (deaminating; pyruvate-forming)

## Reaction
- L-cysteate + H2O = hydrogensulfite + pyruvate + NH3 (overall reaction)
- (1a) L-cysteate = hydrogensulfite + 2-aminoprop-2-enoate
- (1b) 2-aminoprop-2-enoate = 2-iminopropanoate (spontaneous)
- (1c) 2-iminopropanoate + H2O = pyruvate + NH3 (spontaneous)

## Reactions in KEGG
- L-Cysteate + H2O <=> Pyruvate + HSO3- + Ammonia (R07634)

## Substrates
- L-cysteate; H2O; 2-aminoprop-2-enoate; 2-iminopropanoate

## Products
- hydrogensulfite; pyruvate; NH3; 2-aminoprop-2-enoate; 2-iminopropanoate

## Pathways
- Cysteine and methionine metabolism (map00270)
- Metabolic pathways (map01100)

## Comment
- A pyridoxal-phosphate protein. The enzyme cleaves a carbon-sulfur bond, releasing hydrogensulfite and an unstable enamine product that tautomerizes to an imine form, which undergoes a hydrolytic deamination to form pyruvate and ammonia. The latter reaction, which can occur spontaneously, can also be catalysed by EC 3.5.99.10, 2-iminobutanoate/2-iminopropanoate deaminase. D-Cysteine can also act as a substrate, but more slowly. It is converted into hydrogen sulfide, pyruvate, and ammonia. This inducible enzyme from the marine bacterium Silicibacter pomeroyi DSS-3 forms part of the cysteate-degradation pathway.

## Orthologs
- L-cysteate sulfo-lyase (cuyA, K17950)

## History
- EC 4.4.1.25 created 2006

## References
- Denger K et al. L-cysteate sulpho-lyase, a widespread pyridoxal 5'-phosphate-coupled desulphonative enzyme purified from Silicibacter pomeroyi DSS-3(T). Biochem J 394:657-64 (2006) PMID:16302849
